Curated chemical-gene interactions, Comparative Toxicogenomics Database
Organism: Carassius auratus

The compound results in increased activity of protein:
- ESR1 (PMID 18980245)

Compound: Genistein (MeSH D019833)
